microRNA: hsa-miR-570-3p
Species: Homo sapiens
Database: DIANA-TarBase

Experimentally supported targets (33):
ADAMTS1, TAPT1, ARHGAP29, SRSF2, TAOK1, CBX5, LIMD1, ADNP2, MYDGF, REEP3, H2BC8, HSPA1B, DNAJB9, ACSL1, PALM2AKAP2, OAZ1, ARPC2, MYH9, VGLL3, SEPTIN11, P2RX7, DDAH1, VPS37B, RALBP1, MARK3,
CCNG2, LRRC8A, CD109, ETS1, MORF4L1, DPM1, GPAT4, TOP2A
